# The Amphiphilic Antimicrobial β-Stranded [KL]n Peptide ([KL]nP) Family (TC 1.D.193)

Transporter Classification Database family. Class 1: Channels/Pores; subclass 1.D: Non-Ribosomally Synthesized Channels.

The Amphiphilic Antimicrobial β-Stranded [KL]n Peptide ([KL]nP) Family Amphipathic peptides can act as antibiotics due to membrane permeabilization. KL peptides with the repetitive sequence [Lys-Leu]n-NH2 form amphipathic beta-strands in the presence of lipid bilayers that kill bacteria in a length-dependent manner, by a "carpet" mechanism (Schweigardt et al. 2022). The activities of KL peptides with lengths from 6-26 amino acids (plus some inverted LK analogues) were tested against bacteria and erythrocytes. Vesicle leakage assays served to correlate bilayer thickness and peptide length. KL peptides with 10-12 amino acids showed the best therapeutic potential, i.e., high antimicrobial activity and low hemolytic side effects. The KL backbone lies flat on the membrane surface under all conditions, refuting a pore model. The length-dependent optimum for activity can be explained by two counteracting effects, membrane binding versus amyloid formation (Schweigardt et al. 2022).